Regulator: BATF2 (basic leucine zipper ATF-like transcription factor 2)
Species: Homo sapiens
Database: CollecTRI2
Regulator class: DNA-binding transcription factor
Content: signed links from curated resources and from text mining of abstracts (ExTRI2); counts in brackets are statements of an increase or a decrease

Activated targets (6):
- CCL5 (C-C motif chemokine ligand 5): ExTRI2; PMID 36824275
- CCNA2 (cyclin A2): ExTRI2, NTNU Curated; PMID 20531301, 31938099
- CCND1 (cyclin D1): ExTRI2; PMID 31938099
- DUSP2 (dual specificity phosphatase 2): ExTRI2 (4 up, 0 down); PMID 29534174
- IL12B (interleukin 12B): ExTRI2 (5 up, 0 down); PMID 28808017, 29534174
- MTOR (mechanistic target of rapamycin kinase): ExTRI2; PMID 31938099

Repressed targets (13):
- CCL2 (C-C motif chemokine ligand 2): ExTRI2; PMID 31182817
- CD274 (CD274 molecule): ExTRI2 (0 up, 2 down); PMID 37777155
- CDH1 (cadherin 1): ExTRI2; PMID 23049725
- CP (ceruloplasmin): ExTRI2; PMID 27353863
- CTNNB1 (catenin beta 1): ExTRI2; PMID 28739720
- GLI1 (GLI family zinc finger 1): ExTRI2; PMID 34774620
- IL23A (interleukin 23 subunit alpha): ExTRI2 (2 up, 6 down); PMID 28356392, 34227806, 30753547
- PGP (phosphoglycolate phosphatase): ExTRI2; PMID 31549215
- PPP3CA (protein phosphatase 3 catalytic subunit alpha): ExTRI2 (0 up, 3 down); PMID 20531301
- STAT1 (signal transducer and activator of transcription 1): ExTRI2; PMID 31182817
- STAT3 (signal transducer and activator of transcription 3): ExTRI2 (0 up, 2 down); PMID 27739031
- VEGFA (vascular endothelial growth factor A): ExTRI2 (1 up, 4 down); PMID 35949109, 27353863, 27739031
- VIM (vimentin): ExTRI2; PMID 23049725

Targets with no sign in the literature, given a negative sign by the database's default rules (2):
- ABL1 (ABL proto-oncogene 1, non-receptor tyrosine kinase): ExTRI2; PMID 21867603
- SERPINE1 (serpin family E member 1): ExTRI2; PMID 31277716
